Left side:
- (E)-heptyltryptazolone: CHEBI:747691; formula C19H22N2O2, charge 0
Right side:
- (Z)-heptyltryptazolone: CHEBI:747692; formula C19H22N2O2, charge 0
Status: preliminary, chemically balanced.

Literature: PMID:41429352, PMID:34099916

These participants make up RHEA:89295: (E)-heptyltryptazolone = (Z)-heptyltryptazolone
Comment: This reaction can occur spontaneously. No direct experimental evidence.
Specific form of: an (E)-alkyltryptazolone = an (Z)-alkyltryptazolone (RHEA:88379)
